(4S,7S)-7-hydroxy-4-isopropenyl-7-methyloxepan-2-one (cpd37890) in ModelSEED biochemistry

formula C10H16O3, charge 0; SMILES C=C(C)[C@H]1CC[C@@](C)(O)OC(=O)C1; InChIKey ZZVPZXLETLTSEB-WPRPVWTQSA-N

Synonyms: (4S,7S)-7-hydroxy-7-methyl-4-(prop-1-en-2-yl)oxepan-2-one

ChEBI 138596

Formed in:
- NADPH + O2 + H+ + (1R,4S)-1-Hydroxy-2-oxolimonene => H2O + NADP + (4S,7S)-7-hydroxy-4-isopropenyl-7-methyloxepan-2-one (rxn53495)
Consumed in:
- (4S,7S)-7-hydroxy-4-isopropenyl-7-methyloxepan-2-one => H+ + (3S)-3-Isopropenyl-6-oxoheptanoate (rxn53780)